MIBiG BGC0002345: hydrogen cyanide

Organism: Pseudomonas fluorescens (NCBI taxon 294)
Biosynthetic class: other
Locus: CABVHD010000039.1, positions 40136-43111. Evidence linking the locus to the compound: Knock-out studies
Annotation: completeness unknown, quality questionable.

Compounds
- hydrogen cyanide

Genes, in cluster order
- hcnA (PS619_05843, VVN46760.1): Hydrogen cyanide synthase subunit HcnA. predicted role: biosynthetic; domains Fer2_4; EC 1.4.99.5
- hcnB_2 (PS619_05844, VVN46770.1): Hydrogen cyanide synthase subunit HcnB. predicted role: biosynthetic; domains Pyr_redox_2, Fer2_BFD; EC 1.4.99.5
- hcnC (PS619_05845, VVN46780.1): Hydrogen cyanide synthase subunit HcnC. predicted role: biosynthetic; domains DAO; EC 1.4.99.5

References: PMID 34792466, doi:10.7554/eLife.71900